# dhaR regulon

Organism: Escherichia coli K-12 MG1655
Source: CoryneRegNet 7

Activated targets (3):
Operon starting at b1200
  - dhaL (b1199), dihydroxyacetone kinase subunit L: experimental (RegulonDB)
  - dhaK (b1200), dihydroxyacetone kinase subunit K: experimental (RegulonDB)
  - dhaM (b1198), dihydroxyacetone kinase subunit M: experimental (RegulonDB)

Repressed targets (1):
- dhaR (b1201), DNA-binding transcriptional dual regulator DhaR: experimental (RegulonDB)

Regulator gene: b1201, DNA-binding transcriptional dual regulator DhaR
